EC 4.1.1.65: phosphatidylserine decarboxylase (BRENDA) (part 1 of 3)
Reaction: phosphatidyl-L-serine = phosphatidylethanolamine + CO2
Class: Lyases > Carbon-carbon lyases > Carboxy-lyases
Synonyms: Decarboxylase, phosphatidylserine, Phosphatidylserine decarboxylase, PSD, PS decarboxylase, PSDC, Psd1p, phosphatidylserine decarboxylase 1, Psd2p, phosphatidylserine decarboxylase 2, PISD, PSD1, PSD2, PSD3, phosphatidyl serine decarboxylase, Psd1 enzyme, phosphatidylserine decarboxylase2, type I PtdSer decarboxylase, CT699, PKH_072580, Tb927.9.10080
BRENDA pathways: phosphatidylethanolamine bioynthesis
KEGG pathways: Biosynthesis of secondary metabolites; Glycerophospholipid metabolism
MetaCyc pathways: phosphatidylserine and phosphatidylethanolamine biosynthesis I

Protein in Saccharomyces cerevisiae: studied in [Kuchler 1986, Voelker 1997, Overmeyer 1991, Dowhan 1997, Kitamura 2002, Wu 2004, Burgermeister 2000, Bürgermeister 2004a, Bürgermeister 2004b, Vance 2008, Federovitch 2008, Schuiki 2010, Gulshan 2010, Muthukumar 2013, Horvath 2012, Chan 2012, Riekhof 2014, Gsell 2013]; PSD1 (P39006) [Gulshan 2008, Di Bartolomeo 2017, Wagner 2018, Onguka 2015, Ogunbona 2017]
Natural substrates and products in Saccharomyces cerevisiae: phosphatidyl-L-serine -> ? (important enzyme in the synthesis of phosphatidylethanolamine) [Voelker 1997]; the level of enzyme activity is partially and reversibly suppressed by inositol and further diminished by the combination of inositol and choline [Overmeyer 1991]; Phosphatidyl-L-serine -> Phosphatidylethanolamine + CO2 [Bürgermeister 2004a, Vance 2008, Federovitch 2008, Gulshan 2008, Muthukumar 2013, Horvath 2012, Chan 2012, Riekhof 2014, Gsell 2013]; Phosphatidyl-L-serine -> Phosphatidylethanolamine + CO2 (phosphatidylethanolamine formed by phosphatidylserine decarboxylase 2 is the preferred substrate for phosphatidylcholine synthesis, phosphatidylethanolamine formed by phosphatidylserine decarboxylase 2 can be imported into mitochondria, although with moderate efficiency) [Bürgermeister 2004b]; Phosphatidyl-L-serine -> Phosphatidylethanolamine + CO2 (phosphatidylserine decarboxylase 1 is the major source of cellular and mitochondrial phosphatidylethanolamine) [Bürgermeister 2004b]
Substrates and products in Saccharomyces cerevisiae: Phosphatidyl-L-serine -> Phosphatidylethanolamine + CO2 [Kuchler 1986, Voelker 1997, Overmeyer 1991, Dowhan 1997, Wu 2004, Bürgermeister 2004b, Schuiki 2010, Gulshan 2010]; substrate transport to enzyme implicates specific lipid domains with pure phosphatidylserine vesicles being most effective [Wu 2004]; Phosphatidyl-L-serine -> Phosphatidylethanolamine + CO2 (high selectivity, preference for the formation of C34:2 and C32:2 species, phosphatidylserine decarboxylase 1) [Bürgermeister 2004a]; Phosphatidyl-L-serine -> Phosphatidylethanolamine + CO2 (high selectivity, preference for the formation of C34:2 and C32:2 species, phosphatidylserine decarboxylase 2) [Bürgermeister 2004a]
Metals and ions in Saccharomyces cerevisiae: Mn2+ (stimulation up to 2-fold) [Wu 2004]
Activators (+) in Saccharomyces cerevisiae: Pdr17 (the presence of a phosphatidylinositol transfer protein called Pdr17 is required for Psd2 function) [Gulshan 2010]
Function in Saccharomyces cerevisiae: malfunction (deletion of PSD1 and/or PSD2 leads to depletion of total cellular and plasma membrane phosphatidylethanolamine level, whereas mutation in the other pathways has practically no effect) [Schuiki 2010]; malfunction (loss of Psd2 causes cells to acquire sensitivity to cadmium even though Psd1 remains intact, loss of Psd2 causes a specific reduction in vacuolar membrane phosphatidylethanolamine levels, whereas total phosphatidylethanolamine levels are not significantly affected) [Gulshan 2010]; physiological function (the mitochondrial Psd1 provides roughly 70% of the phosphatidylethanolamine biosynthesis in the cell with Psd2 carrying out the remainder, Psd2 action enhances Ycf1-dependent transport activity) [Gulshan 2010]; physiological function (phosphatidylethanolamine from phosphatidylserine decarboxylase2 (PSD2) is essential for autophagy under cadmium stress in Saccharomyces cerevisiae. Overexpression of PSD2 confers resistance to cadmium) [Muthukumar 2013]; malfunction (the psd1-deficient strain shows reduced fusion kinetics and also has impaired mitochondrial activity such as oxidative phosphorylation and reduced mitochondrial ATP levels. The loss of Psd1 also impairs the biogenesis of s-Mgm1, a protein essential for mitochondrial fusion) [Chan 2012]; physiological function (Psd1 is required for normal mitochondrial morphology, proper mitochondrial fusion during yeast mating, and proper mitochondrial activity) [Chan 2012]; metabolism (the stability of endogenous Psd1 is influenced by inner membrane protease Yme1) [Ogunbona 2017]
Localisation in Saccharomyces cerevisiae: membrane (exclusively in the inner mitochondrial membrane) [Kuchler 1986]; mitochondrial inner membrane (exclusively in the inner mitochondrial membrane) [Kuchler 1986]; membrane (inner mitochondrial membrane and Golgi/vacuole membrane) [Voelker 1997]; mitochondrial inner membrane (inner membrane) [Voelker 1997]; Golgi apparatus [Burgermeister 2000, Bürgermeister 2004a]; vacuole [Burgermeister 2000]; mitochondrion [Bürgermeister 2004a, Vance 2008, Gulshan 2008, Chan 2012, Gsell 2013, Ogunbona 2017]; Golgi apparatus (phosphatidylserine decarboxylase 2) [Bürgermeister 2004b]; mitochondrial membrane (phosphatidylserine decarboxylase 1) [Bürgermeister 2004b]; vacuole (phosphatidylserine decarboxylase 2) [Bürgermeister 2004b]; Golgi apparatus (Psd2) [Vance 2008]; vacuole (Psd2) [Vance 2008]; mitochondrion (PSD1) [Federovitch 2008, Gulshan 2010]; Golgi apparatus (isoform Psd2p) [Schuiki 2010]; mitochondrion (inner mitochondrial membrane, isoform Psd1p) [Schuiki 2010]; endosome (Psd2) [Gulshan 2010]; mitochondrion (the enzyme requires integration into the inner mitochondrial membrane for full enzymatic activity) [Horvath 2012]; membrane (inner mitochondrial membrane) [Gsell 2013]; mitochondrion (the 56 kDa precursor is processed upon import into mitochondria, leading to a 4 kDa alpha-subunit and a 47 kDa beta-subunit. Mutations in the conserved motif of the alpha-subunit affect processing and stability of Psd1, and consequently the enzyme's activity) [Di Bartolomeo 2017]; mitochondrion (anchored to the inner mitochondrial membrane) [Wagner 2018]; mitochondrion (autocatalytic processing in the mitochondrion) [Onguka 2015]
Post-translational modification in Saccharomyces cerevisiae: proteolytic modification (a conserved LGST motif separates the enzyme into alpha- and beta-subunits. Only the serine residue of the motif is absolutely required for Psd1 autocatalysis and function. Yeast Psd1 does not require its substrate phosphatidylserine for autocatalysis. Yeast Psd1 autocatalysis does not require mitochondrion-specific phospholipids, proteins, or cofactors) [Onguka 2015]; proteolytic modification (autocatalytic processing, precursor acts as self-processing serine protease) [Ogunbona 2017]
Variants in Saccharomyces cerevisiae: deletion of C2 homology domain and/or Golgi retention/localization domain of PSD2, both single deletion mutants are catalytically active and proteins localize normally, c2 deletion mutant has a severe defect in formation of phosphatidylethanolamin in both intact and permeabilized cells [Kitamura 2002]; deletion of PSD1 leads to a significant depletion of phosphatidylethanolamine in mitochondria and whole cells, in mitochondria of a psd1/psd2 double mutant phosphatidylethanolamine drops to a minimum level and also cardiolipin level decreases, in psd2 mutants, phosphatidylcholine levels decrease [Burgermeister 2000]; LGS461AAA (replaced the LGS tripeptide starting at position 461 with three alanine residues with the goal of preventing normal enzymatic maturation) [Gulshan 2008]; fluorescence microscopy, different GFP-tagged versions of Psd1 [Gulshan 2008]; S463A (the mutant does not display detectable decarboxylase activity due to the inability to generate the active site of the enzyme) [Horvath 2012]; G482P (mutation in conserved glycin residue, no major growth defect. The autocatalytic processing of G482P imported into mitochondria is delayed) [Di Bartolomeo 2017]; G488P (mutation in conserved glycin residue, causes a dramatic growth defect of the mutant similar to that observed for a gene deletion mutant) [Di Bartolomeo 2017]; G492P (mutation in conserved glycin residue, no major growth defect) [Di Bartolomeo 2017]; K486A (mutation of the the most conserved Lys486 residue) [Di Bartolomeo 2017]; removal of three to six amino acids of the conserved motif of the alpha subunit compromises the function of Psd1 as reflected by impaired growth of the mutants. In mutant Ax3, substitution of all positively charged amino acids of the highly conserved motif of the alpha subunit by alanine, the autocatalytic processing after import into mitochondria is delayed [Di Bartolomeo 2017]; removal of the complete inner membrane-associated domain IM2 leads to an altered topology of the protein with the soluble domain exposed to the mitochondrial matrix and to decreased enzyme activity. Psd1 variants lacking portions of the N-terminal moiety of IM2 are inserted into the inner mitochondrial membrane with an altered topology. Psd1 variants with deletions of C-terminal portions of IM2 accumulate at the outer mitochondrial membrane and lose their enzyme activity [Wagner 2018]; G462A (mutation in the conserved LGST motif, mutant retains some, albeit reduced, phosphatidylserine decarboxylase activity) [Onguka 2015]
Variants in Saccharomyces cerevisiae: L461A (mutation in the conserved LGST motif, mutant retains some, albeit reduced, phosphatidylserine decarboxylase activity) [Onguka 2015]; S463A (mutation of the conserved serine residue, completely abolishes decarboxylase activity) [Onguka 2015]; T464I (mutation in the conserved LGST motif, mutant retains some, albeit reduced, phosphatidylserine decarboxylase activity) [Onguka 2015]; K356/RF397L/E429G/M448T (mutations in beta-subunit. Mutant is temperature sensitive and autocatalytically impaired. Inner membrane proteases, Oma1p and Yme1p are responsible for degradation of the mutant precursor. Upon heat exposure postautocatalysis, mutant subunits accumulate in protein aggregates that are resolved by Yme1p acting alone, while the released alpha subunit is degraded in parallel by an unidentified protease) [Ogunbona 2017]
Subunits in Saccharomyces cerevisiae: dimer (1 * 1090, alpha, + 1 * 118868, beta, enzyme form PSD2) [Dowhan 1997]; dimer (1 * 4192, alpha, + 1 * 52367, beta, enzyme form PSD1) [Dowhan 1997]; heterodimer (1 * 45000 + 1 * 10000, SDS-PAGE) [Horvath 2012]
Molecular weight in Saccharomyces cerevisiae: 52367 Da (1 * 4192, alpha, + 1 * 52367, beta, enzyme form PSD1) [Dowhan 1997]; 118868 Da (1 * 1090, alpha, + 1 * 118868, beta, enzyme form PSD2) [Dowhan 1997]; 10000 Da (1 * 45000 + 1 * 10000, SDS-PAGE) [Horvath 2012]; 45000 Da (1 * 45000 + 1 * 10000, SDS-PAGE) [Horvath 2012]; 55000 Da (gel filtration) [Horvath 2012]
Cloning in Saccharomyces cerevisiae: expressed in Escherichia coli strain Rosetta (DE3) or Sf-9 insect cells [Riekhof 2014]
Purification in Saccharomyces cerevisiae: Ni2+-nitrilotriacetic acid-agarose affinity column chromatography, and gel filtration [Riekhof 2014]
Names used in Saccharomyces cerevisiae: phosphatidylserine decarboxylase 1 [Bürgermeister 2004a, Bürgermeister 2004b, Horvath 2012, Gsell 2013]; phosphatidylserine decarboxylase 2 [Bürgermeister 2004a, Bürgermeister 2004b, Riekhof 2014]; Psd1p [Bürgermeister 2004a, Bürgermeister 2004b, Gsell 2013]; Psd2p [Bürgermeister 2004a, Bürgermeister 2004b, Riekhof 2014]; PS decarboxylase [Vance 2008]; PSD [Vance 2008, Schuiki 2010]; PSD1 [Vance 2008, Federovitch 2008, Gulshan 2010, Horvath 2012, Chan 2012, Wagner 2018, Onguka 2015]; PSD2 [Vance 2008, Federovitch 2008, Gulshan 2010, Muthukumar 2013, Riekhof 2014]; phosphatidyl serine decarboxylase [Federovitch 2008]; Phosphatidylserine decarboxylase [Federovitch 2008, Gulshan 2008, Schuiki 2010]; Psd1 enzyme [Gulshan 2008]; Psd1p (isoform) [Schuiki 2010]; Psd2p (isoform) [Schuiki 2010]; phosphatidylserine decarboxylase2 [Muthukumar 2013]

Protein in Escherichia coli: studied in [Bell 1971, Dowhan 1974, Warner 1975b, Satre 1978, Rizzolo 1981, Silber 1981, Hawrot 1981, No 1988, Voelker 1997, Dowhan 1997, Dowhan 1992, Li 1990, Li 1988]; a strain harboring a hybrid plasmid in which the level of the enzyme phosphatidylserine decarboxylase may be 40 to 50times higher than wild-type levels [Tyhach 1979]
Reaction and mechanism in Escherichia coli: phosphatidyl-L-serine = phosphatidylethanolamine + CO2 (a Schiff base is formed by addition of the amino group of phosphatidylserine to the pyruvate residue of the enzyme as an essential step in the action of the decarboxylase) [Satre 1978]; phosphatidyl-L-serine = phosphatidylethanolamine + CO2 (reaction is completely stereospecific with overall retention of configuration) [No 1988]; phosphatidyl-L-serine = phosphatidylethanolamine + CO2 (decarboxylation via Schiff base formation between a covalently bound pyruvoyl prosthetic group and the amine of serine) [Dowhan 1997]
Natural substrates and products in Escherichia coli: enzyme of the phospholipid metabolism [Bell 1971]; phosphatidyl-L-serine -> ? (the enzyme catalyzes the final step in the biosynthesis of phosphatidylethanolamine) [Dowhan 1974, Satre 1978]; phosphatidyl-L-serine -> ? [Voelker 1997]
Substrates and products in Escherichia coli: Phosphatidyl-L-serine -> Phosphatidylethanolamine + CO2 [Bell 1971, Dowhan 1974, Warner 1975b, Satre 1978, Tyhach 1979, Rizzolo 1981, Silber 1981, Hawrot 1981, No 1988, Voelker 1997, Dowhan 1997, Dowhan 1992, Li 1990, Li 1988]
Activators (+) in Escherichia coli: nonionic detergents (e.g. Triton X-100, absolute requirement) [Dowhan 1974]; Triton X-100 [Warner 1975b]; pyruvate (dependent on) [No 1988, Li 1988]; pyruvate (the small subunit contains a pyruvoyl prosthetic group) [Voelker 1997]; pyruvate (the pyruvoyl residue is covalently bound to the amino terminus of one of the two nonidentical subunits) [Dowhan 1997]; pyruvate (the pyruvate prosthetic group is in amide linkage to the amino terminus of the alpha-subunit. The prosthetic group is derived from Ser through a post-tranlational cleavage of a proenzyme) [Li 1988]
Inhibitors (-) in Escherichia coli: ionic detergents (e.g., Barlox-12, SDS) [Dowhan 1974]; 4-Bromo-3-hydroxybenzyloxyamine [Satre 1978, Hawrot 1981]; Cyanoborohydride (inactivation in presence of phosphatidylserine, no inactivation in absence of phosphatidylserine) [Satre 1978]; Hydrazines (phenylhydrazine) [Satre 1978]; hydroxylamine [Satre 1978, Hawrot 1981]; O-Benzylhydroxylamine [Satre 1978]; Bile salt detergents (inactivation by dissociating the oligomeric enzyme) [Rizzolo 1981]; N-Dodecyl-N,N-dimethyl-3-ammonio-1-propanesulfonate [Rizzolo 1981]; Zwitterionic detergents (inactivation by dissociating the oligomeric enzyme) [Rizzolo 1981]; Cyanoborohydride [Hawrot 1981]; Hydrazines (in presence of an amine) [Dowhan 1992]; hydroxylamine (in presence of an amine) [Dowhan 1992]; NaBH4 (in presence of an amine) [Dowhan 1992]; NaCNBH3 (in presence of an amine) [Dowhan 1992]
Specific activity in Escherichia coli: 49 µmol/min/mg [Dowhan 1974, Hawrot 1981]; 55 µmol/min/mg [Dowhan 1992]
Localisation in Escherichia coli: membrane (high activity in cytoplasmic membrane and low activity in outer membrane of the cell envelope) [Bell 1971]; membrane (bound to) [Dowhan 1974, No 1988]; membrane [Warner 1975b, Voelker 1997]; membrane (intrinsic membrane protein) [Satre 1978, Rizzolo 1981]; membrane (associated with cytoplasmic membrane) [Tyhach 1979, Dowhan 1992]
Post-translational modification in Escherichia coli: side-chain modification (the enzyme is synthesized as a single subunit proenzyme form, pi subunit, 35579 Da, which undergoes posttranslational processing in which an internal Ser residue becomes the covalently bound prosthetic group of one of the two resulting subunits) [Dowhan 1997]
Variants in Escherichia coli: S254C (S254C and S254T are posttranslationally processed and active enzyme is made in vivo although in significantly reduced amounts. From the S254A mutant only the proenzyme form is made, which has no enzymatic activity. In the case of the S254C and S254T mutant proteins about 10-20% of the proenzyme is processed to the alpha and beta subunits, resulting in 15% and 2%, respectively of the level of activity of the wild-type enzyme) [Dowhan 1992]; S254T (S254C and S254T are posttranslationally processed and active enzyme is made in vivo although in significantly reduced amounts. From the S254A mutant only the proenzyme form is made, which has no enzymatic activity. In the case of the S254C and S254T mutant proteins about 10-20% of the proenzyme is processed to the alpha and beta subunits, resulting in 15% and 2%, respectively of the level of activity of the wild-type enzyme) [Dowhan 1992]; S254C (mutant proenzymes S254C and S254T are cleaved with a half-life of around 2-4 h, the S254A proenzyme does not undergo processing. Mutants encoding the S254C and S254T protein produce 16% and 2% respectively of the activity of the wild-type allele. The hydroxyl group of Ser254 plays a critical role in the cleavage of the peptide bond between Gly253 and Ser254 of the phosphatidylserine decarboxylase) [Li 1990]; S254T (mutant proenzymes S254C and S254T are cleaved with a half-life of around 2-4 h, the S254A proenzyme does not undergo processing. Mutants encoding the S254C and S254T protein produce 16% and 2% respectively of the activity of the wild-type allele. The hydroxyl group of Ser254 plays a critical role in the cleavage of the peptide bond between Gly253 and Ser254 of the phosphatidylserine decarboxylase) [Li 1990]
Subunits in Escherichia coli: x * 36500, SDS-PAGE [Dowhan 1974]; dimer [Dowhan 1974, Dowhan 1997]; oligomer (x * 60000, probably a trimer, SDS-PAGE after treatment with 2-mercaptoethanol) [Rizzolo 1981]; dimer (x * 7332, alpha, + x * 28579, beta, the heterodimeric enzyme appears to form a defined multimeric structure in the absence of detergent and associate with detergent micelles to form a large detergent micelle-protein complex which is still made up of some multiple of the heterodimer) [Dowhan 1992]; dimer (1 * 7332, alpha, + 1 * 28579, beta, calculation from nucleotide sequence) [Li 1988]
Molecular weight in Escherichia coli: 36500 Da (x * 36500, SDS-PAGE) [Dowhan 1974]; 60000-170000 Da (sucrose density gradient centrifugation, in presence of Triton) [Dowhan 1974]; 170000 Da (sucrose density gradient centrifugation in absence of Triton) [Dowhan 1974, Dowhan 1992]; 400000 Da (gel filtration) [Dowhan 1974]; 60000 Da (x * 60000, probably a trimer, SDS-PAGE after treatment with 2-mercaptoethanol) [Rizzolo 1981]; 7332 Da (x * 7332, alpha, + x * 28579, beta, the heterodimeric enzyme appears to form a defined multimeric structure in the absence of detergent and associate with detergent micelles to form a large detergent micelle-protein complex which is still made up of some multiple of the heterodimer) [Dowhan 1992]; 28579 Da (x * 7332, alpha, + x * 28579, beta, the heterodimeric enzyme appears to form a defined multimeric structure in the absence of detergent and associate with detergent micelles to form a large detergent micelle-protein complex which is still made up of some multiple of the heterodimer) [Dowhan 1992]; 200000 Da (gel filtration in presence of Triton X-100) [Dowhan 1992]; 7332 Da (1 * 7332, alpha, + 1 * 28579, beta, calculation from nucleotide sequence) [Li 1988]; 28579 Da (1 * 7332, alpha, + 1 * 28579, beta, calculation from nucleotide sequence) [Li 1988]
pH optimum in Escherichia coli: 6.5-7.5 [Dowhan 1974, Hawrot 1981]
pH stability in Escherichia coli: 6.5-7.5 (maximal stability in the range) [Dowhan 1992]
Thermal stability in Escherichia coli: 65 °C (10 min, 50% loss of activity, membrane-associated enzyme) [Dowhan 1992]
Storage in Escherichia coli: -25°C, pH 6.0-7.8, 10% glycerol, 0.1% Triton X-100, stable for 1.5 years. 0°C, stable for several months. Room temperature, stable for at least 1 week [Dowhan 1974, Hawrot 1981]; -80°C to -20°C, stable for several years [Dowhan 1992]; 0°C, stable for several months [Dowhan 1992]

Protein in Rattus norvegicus: studied in [Volker 1992, Cook 1972, Hostetler 1979, Percy 1983, Zborowski 1983, Auchi 1993, Dygas 1989, Hovius 1992, Kevala 2001, Bleijerveld 2007]; adult, i.e. 4-month-old, and aged, i.e. 30-month-old [Salvador 2002]
Natural substrates and products in Rattus norvegicus: effect of the enzyme in neural excitation. The carboxyl groups of phosphatidylserine function as ion exchange sites in the nerve membrane [Cook 1972]
Substrates and products in Rattus norvegicus: Phosphatidyl-L-serine -> Phosphatidylethanolamine + CO2 [Volker 1992, Cook 1972, Hostetler 1979, Percy 1983, Zborowski 1983, Auchi 1993, Dygas 1989, Hovius 1992, Kevala 2001, Salvador 2002]; the enzyme has both phosphatidylserine decarboxylase activity and phospholipid N-methyltransferase activity or two enzymes with identical electrophotetic properties [Auchi 1993]; side chain preferrence of phosphatidylserine in liver in decreasing order: 18:0/18:1, 18:0/22:6, 18:0/20:4, side chain preferrence of phosphatidylserine in brain in decreasing order: 18:0/22:6, 18:0/18:1, 18:0/20:4 [Kevala 2001]; substrate preference of liver and cerebellum enzyme concerning 22:6n-3 content changes during aging [Salvador 2002]; Phosphatidyl-L-serine -> Phosphatidylethanolamine + CO2 (phosphatidyl-L-serine species with a 20:4 fatty acid on the sn-2 position are preferentially decarboxylated) [Bleijerveld 2007]
Activators (+) in Rattus norvegicus: Triton X-100 (maximal activity, independent of phosphatidylserine concentration is expressed at Triton to phospholipid ratio of 5.6, inhibition at a molar ratio higher than 5.6) [Dygas 1989]
Inhibitors (-) in Rattus norvegicus: hydroxylamine (irreversible) [Volker 1992]; hydroxylamine [Percy 1983]; Triton X-100 (Triton X-100, maximal activity, independent of phosphatidylserine concentration is expressed at Triton to phospholipid ration of 5.6, inhibition at a molar ratio higher than 5.6) [Dygas 1989]; nitrophene [Hovius 1992]
KM in Rattus norvegicus: 0.04 mM for phosphatidylserine [Volker 1992]; 0.067 mM for phosphatidylserine [Dygas 1989]
Specific activity in Rattus norvegicus: 0.032 µmol/min/mg [Volker 1992]
Localisation in Rattus norvegicus: mitochondrial inner membrane (membrane) [Volker 1992, Percy 1983]; mitochondrial inner membrane [Hostetler 1979, Dygas 1989]; membrane [Percy 1983]; membrane (external side of the inner membrane) [Zborowski 1983]; mitochondrial inner membrane (external side of the inner membrane) [Zborowski 1983]; membrane (plasma membrane) [Auchi 1993]; membrane (exclusively in the inner mitochondrial membrane) [Hovius 1992]; membrane (phosphatidylserine flows from the outer membrane to the inner membrane through contact sites between inner and outer membrane to become decarboxylated and the formed phosphatidylethanolamine flows directly back to the outer membrane, without mixing with inner membrane phosphatidylamine) [Hovius 1992]; mitochondrial inner membrane (exclusively in the inner mitochondrial membrane) [Hovius 1992]; microsome [Bleijerveld 2007]; mitochondrion [Bleijerveld 2007]
Source tissue in Rattus norvegicus: liver [Volker 1992, Zborowski 1983, Auchi 1993, Dygas 1989, Hovius 1992]; McA-RH7777 cell [Hostetler 1979, Bleijerveld 2007]; brain [Percy 1983]
Molecular weight in Rattus norvegicus: 100000-200000 Da (gel filtration) [Volker 1992]; 65000 Da (non-denaturing PAGE) [Auchi 1993]
Stability in Rattus norvegicus: presence of 5 mM 2-mercaptoethanol, 1 mM EDTA, and 10% glycerol stabilizes [Volker 1992]
Purification in Rattus norvegicus: partial [Volker 1992]
Names used in Rattus norvegicus: PSDC [Salvador 2002]; PSD [Bleijerveld 2007]

References:
[Volker 1992] Volker, D.R.; Golden, E.B. Phosphatidylserine decarboxylase from rat liver (1992), Methods Enzymol., 209, 360-365.
[Bell 1971] Bell, R.M.; Mavis, R.D.; Osborn, M.J.; Vagelos, P.R. Enzymes of phospholipid metabolism: localization in the cytoplasmic and outer membrane of the cell envelope of Escherichia coli and Salmonella typhimurium (1971), Biochim. Biophys. Acta, 249, 628-635.
[Cook 1972] Cook, A.M.; Low, E.; Ishijimi, M. Effect of phosphatidyl serine decarboxylase on neural excitation (1972), Nature New Biol., 239, 150-151.
[Dowhan 1974] Dowhan, W.; Wickner, W.T.; Kennedy, E.P. Purification and properties of phosphatidylserine decarboxylase from Escherichia coli (1974), J. Biol. Chem., 249, 3079-3084.
[Warner 1975b] Warner, T.G.; Dennis, E.A. Action of the highly purified, membrane-bound enzyme phosphatidylserine decarboxylase Escherichia coli toward phosphatidylserine in mixed micelles and erythrocyte ghosts in the presence of surfactant (1975), J. Biol. Chem., 250, 8004-8009.
[Satre 1978] Satre, M.; Kennedy, E.P. Identification of bound pyruvate essential for the activity of phosphatidylserine decarboxylase of Escherichia coli (1978), J. Biol. Chem., 253, 479-483.
[Tyhach 1979] Tyhach, R.J.; Hawrot, E.; Satre, M.; Kennedy, P. Increased synthesis of phosphatidylserine decarboxylase in a strain of Escherichia coli bearing a hybrid plasmid (1979), J. Biol. Chem., 254, 627-633.
[Hostetler 1979] Hostetler, K.Y.; Zenner, B.D.; Morris, H.P. Phosphatidylserine biosynthesis in mitochondria from the Morris 7777 hepatoma (1979), J. Lipid Res., 20, 607-613.
[Rizzolo 1981] Rizzolo, L.J. Kinetics and protein subunit interactions of Escherichia coli phosphatidylserine decarboxylase in detergent solution (1981), Biochemistry, 20, 868-873.
[Silber 1981] Silber, P.; Borie, R.P.; Mikowski, E.J.; Goldfine, H. Phospholipid biosynthesis in some anaerobic bacteria (1981), J. Bacteriol., 147, 57-61.
[Hawrot 1981] Hawrot, E. Phosphatidylserine decarboxylase from Escherichia coli (1981), Methods Enzymol., 71, 571-576.
[Percy 1983] Percy, A.K.; Moore, J.F.; Carson, M.A.; Waechter, C.J. Characterization of brain phosphatidylserine decarboxylase: localization in the mitochondrial inner membrane (1983), Arch. Biochem. Biophys., 223, 484-494.
[Zborowski 1983] Zborowski, J.; Dygas, A.; Wojtczak, L. Phosphatidylserine decarboxylase is located on the external side of the inner mitochondrial membrane (1983), FEBS Lett., 157, 179-182.
[Kuchler 1986] Kuchler, K.; Daum, G.; Paltauf, F. Subcellular and submitochondrial localization of phospholipid-synthesizing enzymes in Saccharomyces cerevisiae (1986), J. Bacteriol., 165, 901-910.
[No 1988] No, Z.; Sanders, C.R.; Dowhan, W.; Tsai, M.D. Steric course of the reaction catalyzed by phosphatidylserine decarboxylase from Escherichia coli (1988), Bioorg. Chem., 16, 184-188.
[Voelker 1997] Voelker, D.R. Phosphatidylserine decarboxylase (1997), Biochim. Biophys. Acta, 1348, 236-244.
[Overmeyer 1991] Overmeyer, J.H.; Waechter, C.J. Regulation of phosphatidylserine decarboxylase in Saccharomyces cerevisiae by inositol and choline: kinetics of repression and derepression (1991), Arch. Biochem. Biophys., 290, 511-516.
[Dowhan 1997] Dowhan, W. Phosphatidylserine decarboxylases: pyruvoyl-dependent enzymes from bacteria to mammals (1997), Methods Enzymol., 280, 81-88.
[Dowhan 1992] Dowhan, W.; Li, Q.X. Phosphatidylserine decarboxylase from Escherichia coli (1992), Methods Enzymol., 209, 348-359.
[Auchi 1993] Auchi, L.; Tsvetnitsky, V.; Yeboah, F.A.; Gibbons, W.A. Purification of plasma membrane rat liver phosphatidylserine decarboxylase (1993), Biochem. Soc. Trans., 21, 488S.
[Dygas 1989] Dygas, A.; Zborowski, J. Effect of Triton X-100 on the activity and solubilization of rat liver mitochondrial phosphatidylserine decarboxylase (1989), Acta Biochim. Pol., 36, 131-141.
[Li 1990] Li, Q.X.; Dowhan, W. Studies on the mechanism of formation of the pyruvate prosthetic group of phosphatidylserine decarboxylase from Escherichia coli (1990), J. Biol. Chem., 265, 4111-4115.
[Li 1988] Li, Q.X.; Dowhan, W. Structural characterization of Escherichia coli phosphatidylserine decarboxylase (1988), J. Biol. Chem., 263, 11516-11522.
[Hovius 1992] Hovius, R.; Faber, B.; Brigot, B.; Nicolay, K.; de Kruijff, B. On the mechanism of the mitochondrial decarboxylation of phosphatidylserine (1992), J. Biol. Chem., 267, 16790-16795.
[Kevala 2001] Kevala, J.H.; Kim, H.Y. Determination of substrate preference in phosphatidylserine decarboxylation by liquid chromatography-electrospray ionization mass spectrometry (2001), Anal. Biochem., 292, 130-138.
[Kitamura 2002] Kitamura, H.; Wu, W.I.; Voelker, D.R. The C2 domain of phosphatidylserine decarboxylase 2 is not required for catalysis but is essential for in vivo function (2002), J. Biol. Chem., 277, 33720-33726.
[Wu 2004] Wu, W.I.; Voelker, D.R. Reconstitution of phosphatidylserine transport from chemically defined donor membranes to phosphatidylserine decarboxylase 2 implicates specific lipid domains in the process (2004), J. Biol. Chem., 279, 6635-6642.
[Salvador 2002] Salvador, G.A.; Lopez, F.M.; Giusto, N.M. Age-related changes in central nervous system phosphatidylserine decarboxylase activity (2002), J. Neurosci. Res., 70, 283-289.
[Burgermeister 2000] Burgermeister, M.; Birner, R.; Hrastnik, C.; Daum, G. Phosphatidylserine decarboxylation and CDP-ethanolamine pathway contribute to the supply of phosphatidylethanolamine to mitochondria of the yeast (2000), NATO Asi Ser. Ser. A, 322, 19-25.
[Bürgermeister 2004a] Bürgermeister, M.; Birner-Grunberger, R.; Heyn, M.; Daum, G. Contribution of different biosynthetic pathways to species selectivity of aminoglycerophospholipids assembled into mitochondrial membranes of the yeast Saccharomyces cerevisiae (2004), Biochim. Biophys. Acta, 1686, 148-160.
[Bürgermeister 2004b] Bürgermeister, M.; Birner-Grunberger, R.; Nebauer, R.; Daum, G. Contribution of different pathways to the supply of phosphatidylethanolamine and phosphatidylcholine to mitochondrial membranes of the yeast Saccharomyces cerevisiae (2004), Biochim. Biophys. Acta, 1686, 161-168.
[Bleijerveld 2007] Bleijerveld, O.B.; Brouwers, J.F.; Vaandrager, A.B.; Helms, J.B.; Houweling, M. The CDP-ethanolamine pathway and phosphatidylserine decarboxylation generate different phosphatidylethanolamine molecular species (2007), J. Biol. Chem., 282, 28362-28372.
[Vance 2008] Vance, J.E. Phosphatidylserine and phosphatidylethanolamine in mammalian cells: two metabolically related aminophospholipids (2008), J. Lipid Res., 49, 1377-1387.
[Federovitch 2008] Federovitch, C.M.; Jones, Y.Z.; Tong, A.H.; Boone, C.; Prinz, W.A.; Hampton, R.Y. Genetic and structural analysis of Hmg2p-induced endoplasmic reticulum remodeling in Saccharomyces cerevisiae (2008), Mol. Biol. Cell, 19, 4506-4520.
[Gulshan 2008] Gulshan, K.; Schmidt, J.A.; Shahi, P.; Moye-Rowley, W.S. Evidence for the bifunctional nature of mitochondrial phosphatidylserine decarboxylase: role in Pdr3-dependent retrograde regulation of PDR5 expression (2008), Mol. Cell. Biol., 28, 5851-5864.
[Schuiki 2010] Schuiki, I.; Schnabl, M.; Czabany, T.; Hrastnik, C.; Daum, G. Phosphatidylethanolamine synthesized by four different pathways is supplied to the plasma membrane of the yeast Saccharomyces cerevisiae (2010), Biochim. Biophys. Acta, 1801, 480-486.
[Gulshan 2010] Gulshan, K.; Shahi, P.; Moye-Rowley, W.S. Compartment-specific synthesis of phosphatidylethanolamine is required for normal heavy metal resistance (2010), Mol. Biol. Cell, 21, 443-455.
[Muthukumar 2013] Muthukumar, K.; Nachiappan, V. Phosphatidylethanolamine from phosphatidylserine decarboxylase2 is essential for autophagy under cadmium stress in Saccharomyces cerevisiae (2013), Cell Biochem. Biophys., 67, 1353-1363.
[Horvath 2012] Horvath, S.E.; Boettinger, L.; Voegtle, F.N.; Wiedemann, N.; Meisinger, C.; Becker, T.; Daum, G. Processing and topology of the yeast mitochondrial phosphatidylserine decarboxylase 1 (2012), J. Biol. Chem., 287, 36744-36755.
[Chan 2012] Chan, E.Y.; McQuibban, G.A. Phosphatidylserine decarboxylase 1 (Psd1) promotes mitochondrial fusion by regulating the biophysical properties of the mitochondrial membrane and alternative topogenesis of mitochondrial genome maintenance protein 1 (Mgm1) (2012), J. Biol. Chem., 287, 40131-40139.
[Riekhof 2014] Riekhof, W.R.; Wu, W.I.; Jones, J.L.; Nikrad, M.; Chan, M.M.; Loewen, C.J.; Voelker, D.R. An assembly of proteins and lipid domains regulates transport of phosphatidylserine to phosphatidylserine decarboxylase 2 in Saccharomyces cerevisiae (2014), J. Biol. Chem., 289, 5809-5819.
[Gsell 2013] Gsell, M.; Mascher, G.; Schuiki, I.; Ploier, B.; Hrastnik, C.; Daum, G. Transcriptional response to deletion of the phosphatidylserine decarboxylase Psd1p in the yeast Saccharomyces cerevisiae (2013), PLoS ONE, 8, e77380.
[Di Bartolomeo 2017] Di Bartolomeo, F.; Doan, K.N.; Athenstaedt, K.; Becker, T.; Daum, G. Involvement of a putative substrate binding site in the biogenesis and assembly of phosphatidylserine decarboxylase 1 from Saccharomyces cerevisiae (2017), Biochim. Biophys. Acta, 1862, 716-725 .
[Wagner 2018] Wagner, A.; Di Bartolomeo, F.; Klein, I.; Hrastnik, C.; Doan, K.N.; Becker, T.; Daum, G. Identification and characterization of the mitochondrial membrane sorting signals in phosphatidylserine decarboxylase 1 from Saccharomyces cerevisiae (2018), Biochim. Biophys. Acta, 1863, 117-125 .
[Onguka 2015] Onguka, O.; Calzada, E.; Ogunbona, O.B.; Claypool, S.M. Phosphatidylserine decarboxylase 1 autocatalysis and function does not require a mitochondrial-specific factor (2015), J. Biol. Chem., 290, 12744-12752 .
[Ogunbona 2017] Ogunbona, O.; Onguka, O.; Calzada, E.; Claypool, S. Multitiered and cooperative surveillance of mitochondrial phosphatidylserine decarboxylase 1 (2017), Mol. Cell. Biol., 37, e00049 .